FMOD: pathway-derived functional interactions
Reactome functional interaction network. Organism: Homo sapiens.

- FMOD is acted on by [catalysis] B3GNT2, B3GNT3, B3GNT4, B3GNT7, B4GALT1, B4GALT2, B4GALT3, B4GALT4, B4GALT5, B4GALT6, B4GAT1, CHST1, CHST2, CHST5, CHST6, ST3GAL1, ST3GAL2, ST3GAL3, ST3GAL4, ST3GAL6.
- FMOD is functionally linked, without direction, to [same complex, shared input] TGFB1, TGFB2, TGFB3.